Pathway: selenocysteinyl-tRNA(Sec) biosynthesis
Organism: Aquifex aeolicus (strain VF5)

Class: Aminoacyl-tRNA biosynthesis

Sub-pathway: L-seryl-tRNA(Sec) from L-serine and tRNA(Sec)
Step 1 of 1: Serine--tRNA ligase, gene serS (aq_298), UniProt O66647, EC 6.1.1.11
  tRNA(Ser) + L-serine + ATP = L-seryl-tRNA(Ser) + AMP + diphosphate + H(+) [RHEA:12292]
  tRNA(Sec) + L-serine + ATP = L-seryl-tRNA(Sec) + AMP + diphosphate + H(+) [RHEA:42580]
  Location: Cytoplasm
  Evidence for the pathway: by sequence model

Sub-pathway: selenocysteinyl-tRNA(Sec) from L-seryl-tRNA(Sec) (bacterial route)
Step 1 of 1: L-seryl-tRNA(Sec) selenium transferase, gene selA (aq_1031), UniProt O67140, EC 2.9.1.1
  L-seryl-tRNA(Sec) + selenophosphate + H(+) = L-selenocysteinyl-tRNA(Sec) + phosphate [RHEA:22728]
  Cofactors: pyridoxal 5'-phosphate
  Location: Cytoplasm
  Function: Converts seryl-tRNA(Sec) to selenocysteinyl-tRNA(Sec) required for selenoprotein biosynthesis.
  Evidence for the pathway: by sequence model
